a stearoyl-[acp domain within a fatty acid synthase] (cpd48947) in ModelSEED biochemistry

formula C32H60N3O9PR2S, charge 0; SMILES *[NH2+][C@@H](COP(=O)([O-])OCC(C)(C)[C@@H](O)C(=O)NCCC(=O)NCCSC(=O)CCCCCCCCCCCCCCCCC)C(*)=O

MetaCyc Stearoyl-TYPE-I-FAS-ACPs

Consumed in:
- CoA + a stearoyl-[acp domain within a fatty acid synthase] <=> strcoa + an [acyl carrier protein] domain within a fatty acid synthase (rxn57463)
- H+ + Malonyl-CoA + a stearoyl-[acp domain within a fatty acid synthase] <=> CoA + CO2 + a 3-oxoicosanoyl-[acp domain within a fatty acid synthase] (rxn57555)
- NADP + a stearoyl-[acp domain within a fatty acid synthase] <=> NADPH + H+ + a (2E)-octadec-2-enoyl-[acp domain within a fatty acid synthase] (rxn58077)